Transferred to 2.3.3.1
EC 4.1.3.7
Class: Lyases > Carbon-carbon lyases > Oxo-acid-lyases

[Comment]
  Transferred entry: citrate (Si)-synthase. Now EC 2.3.3.1, citrate (Si)-synthase

[History]
  EC 4.1.3.7 created 1961, deleted 2002
